naringenin-6-C-glucoside
Mus musculus, Comparative Toxicogenomics Database, MeSH C066406

Naringenin-6-C-glucoside results in increased expression of mRNA:
- Bmp2, Esr1, Esr2, Tnfrsf11b (PMID 21864313)

Naringenin-6-C-glucoside results in decreased expression of mRNA:
- Tnfsf11 (PMID 21864313)

Interactions in context:
- Fulvestrant inhibits the reaction [naringenin-6-C-glucoside results in increased expression of TNFRSF11B mRNA] (PMID 21864313)
- Fulvestrant inhibits the reaction [naringenin-6-C-glucoside results in decreased expression of TNFSF11 mRNA] (PMID 21864313)

Effects on cell and tissue processes:
- naringenin-6-C-glucoside results in increased positive regulation of bone development, in Femur, Epiphyses (PMID 21864313)
- naringenin-6-C-glucoside results in increased positive regulation of bone development, in Tibia (PMID 21864313)
- naringenin-6-C-glucoside results in increased positive regulation of osteoblast differentiation, in Skull, Osteoblasts, Cells, Cultured (PMID 21864313)
